Pathway: glycolysis
Organism: Bacillus subtilis (strain 168)

Class: Carbohydrate degradation

Sub-pathway: D-glyceraldehyde 3-phosphate and glycerone phosphate from D-glucose
Step 2 of 4: Glucose-6-phosphate isomerase, gene pgi (BSU31350), UniProt P80860, EC 5.3.1.9
  alpha-D-glucose 6-phosphate = beta-D-fructose 6-phosphate [RHEA:11816]
  Location: Cytoplasm
  Evidence for the pathway: by sequence model
Step 3 of 4: ATP-dependent 6-phosphofructokinase, gene pfkA (BSU29190), UniProt O34529, EC 2.7.1.11
  beta-D-fructose 6-phosphate + ATP = beta-D-fructose 1,6-bisphosphate + ADP + H(+) [RHEA:16109]
  Cofactors: Mg(2+)
  Regulation: Allosterically activated by ADP and other diphosphonucleosides, and allosterically inhibited by phosphoenolpyruvate.
  Location: Cytoplasm
  Function: Catalyzes the phosphorylation of D-fructose 6-phosphate to fructose 1,6-bisphosphate by ATP, the first committing step of glycolysis.
  Evidence for the pathway: by sequence model
Step 4 of 4: Probable fructose-bisphosphate aldolase, gene fbaA (BSU37120), UniProt P13243, EC 4.1.2.13
  beta-D-fructose 1,6-bisphosphate = D-glyceraldehyde 3-phosphate + dihydroxyacetone phosphate [RHEA:14729]
  Cofactors: Zn(2+)
  Function: Catalyzes the aldol condensation of dihydroxyacetone phosphate (DHAP or glycerone-phosphate) with glyceraldehyde 3-phosphate (G3P) to form fructose 1,6-bisphosphate (FBP) in gluconeogenesis and the reverse reaction in glycolysis.

Sub-pathway: D-glyceraldehyde 3-phosphate from glycerone phosphate
Step 1 of 1: Triosephosphate isomerase, gene tpiA (BSU33920), UniProt P27876, EC 5.3.1.1
  D-glyceraldehyde 3-phosphate = dihydroxyacetone phosphate [RHEA:18585]
  Location: Cytoplasm
  Function: Involved in the gluconeogenesis. Catalyzes stereospecifically the conversion of dihydroxyacetone phosphate (DHAP) to D-glyceraldehyde-3-phosphate (G3P).
  Evidence for the pathway: by sequence model

Sub-pathway: pyruvate from D-glyceraldehyde 3-phosphate
Step 1 of 5: Glyceraldehyde-3-phosphate dehydrogenase 1, gene gapA (BSU33940), UniProt P09124, EC 1.2.1.12
  D-glyceraldehyde 3-phosphate + phosphate + NAD(+) = (2R)-3-phospho-glyceroyl phosphate + NADH + H(+) [RHEA:10300] PMID:10799476
  Location: Cytoplasm
  Function: Involved in the glycolysis. Catalyzes the oxidative phosphorylation of glyceraldehyde 3-phosphate (G3P) to 1,3-bisphosphoglycerate (BPG) using the cofactor NAD. The first reaction step involves the formation of a hemiacetal intermediate between G3P and a cysteine residue, and this hemiacetal intermediate is then oxidized to a thioester, with concomitant reduction of NAD to NADH. The reduced NADH is then exchanged with the second NAD, and the thioester is attacked by a nucleophilic inorganic phosphate to produce BPG.
  Evidence for the pathway: experimental (PMID:10799476)
Step 2 of 5: Phosphoglycerate kinase, gene pgk (BSU33930), UniProt P40924, EC 2.7.2.3
  (2R)-3-phosphoglycerate + ATP = (2R)-3-phospho-glyceroyl phosphate + ADP [RHEA:14801]
  Location: Cytoplasm
Step 3 of 5: 2,3-bisphosphoglycerate-independent phosphoglycerate mutase, gene gpmI (BSU33910), UniProt P39773, EC 5.4.2.12
  (2R)-2-phosphoglycerate = (2R)-3-phosphoglycerate [RHEA:15901]
  Cofactors: Mn(2+)
  Regulation: Inhibited during sporulation by acidification of the forespore, thus allowing accumulation of the spore's large depot of 3-phosphoglyceric acid.
  Evidence for the pathway: curator inference
Step 4 of 5: Enolase, gene eno (BSU33900), UniProt P37869, EC 4.2.1.11
  (2R)-2-phosphoglycerate => phosphoenolpyruvate + H2O [RHEA:10164] PMID:9988532
  Cofactors: Mg(2+)
  Regulation: Covalent binding to the substrate (probably 2-PG) at Lys-339 of a small fraction of enolase causes inactivation of the enzyme, and possibly serves as a signal for the export of the protein (PubMed:15003462). Citrate acts as a non-competitive inhibitor for both forward and reverse reactions, probably by chelating Mg(2+) (PubMed:22198292).
  Location: Cytoplasm. Secreted. Cell surface
  Function: Catalyzes the reversible conversion of 2-phosphoglycerate (2-PG) into phosphoenolpyruvate (PEP) (PubMed:9988532). It is essential for the degradation of carbohydrates via glycolysis.
  Function: A component of the RNA degradosome, a multi-enzyme complex involved in RNA processing and messenger RNA degradation (PubMed:19193632, PubMed:21803996, PubMed:22198292).
  Evidence for the pathway: by sequence model
Step 5 of 5: Pyruvate kinase, gene pyk (BSU29180), UniProt P80885, EC 2.7.1.40
  pyruvate + ATP = phosphoenolpyruvate + ADP + H(+) [RHEA:18157]
  Cofactors: Mg(2+), K(+)
